Reaction: NADH + Sirohydrochlorin 2 = Precorrin 2 + NAD(+)
Not balanced or not checked.
Compounds:
- NADH (MNXM10; chebi:57945), C21H27N7O14P2, charge -2, SMILES NC(=O)C1=CN([C@@H]2O[C@H](COP(=O)([O-])OP(=O)([O-])OC[C@H]3O[C@@H](N4C=NC5=C4N=CN=C5N)[C@H](O)[C@@H]3O)[C@@H](O)[C@H]2O)C=CC1
- Sirohydrochlorin 2 (MNXM7770; biggM:scl2)
- Precorrin 2 (MNXM1372007; seedM:cpd01620), C42H40N4O16, charge -8, SMILES C[C@@]1(CC(=O)[O-])C2=NC(=CC3=N/C(=C\C4=C(CC(=O)[O-])C(CCC(=O)[O-])=C(CC5=C(CCC(=O)[O-])C(CC(=O)[O-])=C(C2)N5)N4)[C@@H](CCC(=O)[O-])[C@]3(C)CC(=O)[O-])[C@H]1CCC(=O)[O-]
- NAD(+) (MNXM8; chebi:57540), C21H26N7O14P2, charge -1, SMILES NC(=O)C1=CC=C[N+]([C@@H]2O[C@H](COP(=O)([O-])OP(=O)([O-])OC[C@H]3O[C@@H](N4C=NC5=C4N=CN=C5N)[C@H](O)[C@@H]3O)[C@@H](O)[C@H]2O)=C1

The same reaction in each source database:
- ModelSEED: NAD + Precorrin 2 = NADH + 2 H+ + sirohydrochlorin 2

Names: sirohydrochlorin dehydrogenase (NAD); SHCHD3

Source identifiers: ModelSEED rxn10621
MetaNetX MNXR146431
